Glycolysis in Hyperthermus butylicus (strain DSM 5456 / JCM 9403 / PLM1-5)

Class: Carbohydrate degradation

Sub-pathway: pyruvate from D-glyceraldehyde 3-phosphate
Step 1 of 5: Glyceraldehyde-3-phosphate dehydrogenase, gene gap (Hbut_0939), UniProt A2BLC6, EC 1.2.1.59
  D-glyceraldehyde 3-phosphate + phosphate + NADP(+) = (2R)-3-phospho-glyceroyl phosphate + NADPH + H(+) [RHEA:10296]
  D-glyceraldehyde 3-phosphate + phosphate + NAD(+) = (2R)-3-phospho-glyceroyl phosphate + NADH + H(+) [RHEA:10300]
  Location: Cytoplasm
  Evidence for the pathway: by sequence model
